Organism: Homo sapiens

Regulation collected from pathway and interaction resources:
1. SLBP (Histone RNA hairpin-binding protein) activates [this gene product] [SIGNOR; PMID 19155325]

Intercellular roles and location: intracellular

Target: H2BK1
Identifier: A0A2R8Y619
Protein name: Histone H2B type 2-K1